Reaction catalysed:
- Hydrolysis of (1->6)-alpha-D-glucosidic branch linkages in glycogen, amylopectin and their beta-limit dextrins
Cofactors recorded on its proteins: Ca(2+) (3)
Pathways recorded on its proteins:
- Glycan biosynthesis; starch biosynthesis (3)
- Glycan degradation; starch degradation (1)

Swiss-Prot proteins (9 in 6 organisms):
- Arabidopsis thaliana (Mouse-ear cress): ISA1 (O04196), ISA3 (Q9M0S5)
- Flavobacterium sp: iam (O32611)
- Oryza sativa subsp. japonica (Rice): ISA1 (D0TZF0), ISA2 (Q6AU80), ISA3 (B9G434)
- Pseudomonas amyloderamosa: iam (P10342)
- Pseudomonas sp. (strain SMP1): iam (P26501)
- Zea mays (Maize): SU1 (O22637)

This is EC 3.2.1.68, isoamylase.
Other names: debranching enzyme
Class: Hydrolases (EC 3.-.-.-) > Glycosylases (EC 3.2.-.-) > Glycosidases, i.e. enzymes hydrolyzing O- and S-glycosyl compounds (EC 3.2.1.-)
Comments:
- Also readily hydrolyzes amylopectin.
- Differs from EC 3.2.1.41 and EC 3.2.1.142 by its inability to hydrolyze pullulan, and by limited action on alpha-limit dextrins.
- Maltose is the smallest sugar it can release from an alpha-(1->6)-linkage.
